epi-Afzelechin (cpd08910) in ModelSEED biochemistry

formula C15H14O5, charge 0, mass 274.0; SMILES Oc1ccc([C@H]2Oc3cc(O)cc(O)c3C[C@H]2O)cc1; InChIKey RSYUFYQTACJFML-UKRRQHHQSA-N

Synonyms: (-)-Epiafzelechin; (-)-epiafzelechin; 2,3-cis-epiafzelechin; epiafzelechin

KEGG C12128; MetaCyc CPD-10413

Formed in:
- 2 NADP + 6 H+ + Pelargonidin <=> 2 NADPH + epi-Afzelechin (rxn04396, EC 1.3.1.77)
- 4 H+ + Pelargonidin <=> epi-Afzelechin (rxn21055, EC 1.3.1.77)
- NADPH + 3 H+ + Pelargonidin <=> NADP + epi-Afzelechin (rxn31511)
Consumed in:
- 2 NADP + epi-Afzelechin <=> 2 NADPH + 2 H+ + Pelargonidin (rxn11670, EC 1.3.1.77)
- 2 NAD + epi-Afzelechin <=> 2 NADH + 2 H+ + Pelargonidin (rxn35645, EC 1.3.1.77)